ora2 (ZFIN:ZDB-GENE-070622-3)
GO-CAM causal activity model. Organism: Danio rerio.

Annotated activities:
- ora2 has pheromone receptor activity [sequence similarity: PMID 17440615]
Other statements:
- ora2 (located in plasma membrane) [direct assay: PMID 24831010]